Ligand: dupilumab
Type: antibody, approved drug

Targets:
Interleukin-4 receptor subunit α [IL4R] (antibody, binding; pKd 10.9; human)
Interleukin-4 receptor subunit α [IL4R] (antibody, binding, selective; pIC50 11.1; human)